MNXR185986: dihydrospingosine C-4 hydroxylase

Reaction: (4R)-hydroxysphinganine (MNXM1104918) + 2 FERRICYTOCHROME-B5 (MNXM726595) + H2O (WATER) = 2 FERROCYTOCHROME-B5 (MNXM726613) + sphinganine (MNXM733692) + O2 (MNXM735438)
Not balanced or not checked.
Compounds:
- (4R)-hydroxysphinganine (MNXM1104918; chebi:64124), C18H40NO3, charge 1, SMILES CCCCCCCCCCCCCC[C@@H](O)[C@@H](O)[C@@H]([NH3+])CO
- FERRICYTOCHROME-B5 (MNXM726595; seedM:cpd27029), C34H30FeN4O4*, charge -1, SMILES [*][Fe-]123N4C5=CC6=C(C=C)C(C)=C(C=C7C(C)=C(CCC(=O)[O-])C(=[N+]71)[CH+]C1=C(CCC(=O)[O-])C(C)=C(C=C4C(C=C)=C5C)N12)N63
- H2O (WATER; mnx:WATER), H2O, charge 0, SMILES [H]O[H]
- FERROCYTOCHROME-B5 (MNXM726613; seedM:cpd27031), C34H30FeN4O4*, charge -2, SMILES [*][Fe-2]123N4C5=CC6=C(C=C)C(C)=C(C=C7C(C)=C(CCC(=O)[O-])C(=[N+]71)[CH+]C1=C(CCC(=O)[O-])C(C)=C(C=C4C(C=C)=C5C)N12)N63
- sphinganine (MNXM733692; chebi:57817), C18H40NO2, charge 1, SMILES CCCCCCCCCCCCCCC[C@@H](O)[C@@H]([NH3+])CO
- O2 (MNXM735438; chebi:15379), O2, charge 0, SMILES O=O
EC numbers: 1.14.18.5 (sphingolipid C4-monooxygenase)

The same reaction in each source database:
- ModelSEED rxn44894 (dihydrospingosine C-4 hydroxylase; sphinganine C4-monooxygenase): O2 + 2 H+ + Sphinganine + 2 FERROCYTOCHROME-B5 = H2O + Phytosphingosine + 2 FERRICYTOCHROME-B5
